Catechol degradation: steps and enzymes across species

Class: Aromatic compound metabolism. Curated in 1 organisms.

Members:
- Ferredoxin, plant-type, 2 proteins
- 2-oxo-3-hexenedioate decarboxylase (EC 4.1.1.77), 1 protein: (3E)-2-oxohex-3-enedioate + H(+) = 2-oxopent-4-enoate + CO2
- 2-oxopent-4-enoate hydratase (EC 4.2.1.80), 1 protein: (S)-4-hydroxy-2-oxopentanoate = (2Z)-2-hydroxypenta-2,4-dienoate + H2O
